# Sox9 (SRY (sex determining region Y)-box 9)

Organism: Mus musculus
Source: TRRUST v2
Content: regulatory links found by sentence-based text mining and checked by hand

Activated targets (18):
- Etv2 (ets variant 2): PMID 22613723
- Furin (furin, paired basic amino acid cleaving enzyme): PMID 17360815
- Col2a1 (collagen, type II, alpha 1): PMID 18677406, 19828133, 9264261, 18390577
- Ret (ret proto-oncogene): PMID 21212101
- Phex (phosphate regulating endopeptidase homolog, X-linked): PMID 11517178
- Bmi1 (Bmi1 proto-oncogene, polycomb ring finger): PMID 22246670
- Pdx1 (pancreatic and duodenal homeobox 1): PMID 21829703, 20448145
- Vnn1 (vanin 1): PMID 15590666
- Fgf9 (fibroblast growth factor 9): PMID 19429785
- Best1 (bestrophin 1): PMID 20530484
- Pthlh (parathyroid hormone-like peptide): PMID 19759178
- Pik3ca (phosphatidylinositol-4,5-bisphosphate 3-kinase catalytic subunit alpha): PMID 21367821
- Mia (MIA SH3 domain containing): PMID 12133909, 10320524
- Lxn (latexin): PMID 19059214
- Neurog3 (neurogenin 3): PMID 21829703
- Wwp2 (WW domain containing E3 ubiquitin protein ligase 2): PMID 21170031
- Sox10 (SRY (sex determining region Y)-box 10): PMID 22837482, 24924191
- Cyp26b1 (cytochrome P450, family 26, subfamily b, polypeptide 1): PMID 21757499

Repressed targets (7):
- Sgca (sarcoglycan, alpha (dystrophin-associated glycoprotein)): PMID 19729026
- Vegfa (vascular endothelial growth factor A): PMID 25564625
- Ctnnb1 (catenin beta 1): PMID 15132997
- Pax3 (paired box 3): PMID 22768305
- Cdh1 (cadherin 1): PMID 25004243
- Ccn2 (cellular communication network factor 2): PMID 20571031
- Slc6a19 (solute carrier family 6 (neurotransmitter transporter), member 19): PMID 24121511

Targets reported both ways (1):
- Cdkn1a (cyclin dependent kinase inhibitor 1A): PMID 19273910, 20651055

Targets, direction not stated (3):
- Catsper1 (cation channel, sperm associated 1): PMID 25101494
- Matn1 (matrilin 1, cartilage matrix protein): PMID 23860260
- Nkx3-2 (NK3 homeobox 2): PMID 19306868
